CCL1
Organism: Homo sapiens
Protein name: C-C motif chemokine 1

Receptors in cell-cell communication lists:
- CCR8 (C-C chemokine receptor type 8): listed by Baccin 2019 (via LIANA), CellCall (via LIANA), CellChatDB (via LIANA), CellChatDB v2, CellPhoneDB (via LIANA), CellPhoneDB v5, CellTalkDB, Cellinker (via LIANA), ConnectomeDB2025, Guide to Pharmacology (via LIANA), HPMR (via LIANA), ICELLNET (via LIANA), ICELLNET v2, Kirouac 2010 (via LIANA), LIANA consensus, LRdb, NicheNet v1, NicheNet v2, OmniPath ligrecextra, Pavlicev 2017, Qiao 2014, Ramilowski 2015, connectomeDB2020, iTALK; CCL signalling; secreted signaling; KEGG: hsa04060; Signaling by Chemokines; ligand-receptor; Chemokine: CC; secreted ligand; literature supported; stimulation; cytokine; PMID 24218476, 9207005, 10699158, 12645948, 11154210, 16221874, 10419462, 12967681, 9211859, 11470772, 9469461, 10910894
- ACKR1 (Atypical chemokine receptor 1): listed by CellChatDB (via LIANA), CellChatDB v2, Cellinker (via LIANA), ConnectomeDB2025, LIANA consensus, NicheNet v2; CCL signalling; secreted signaling; PMID 26740381, 15358176
- ACKR4 (Atypical chemokine receptor 4): listed by CellChatDB (via LIANA), CellChatDB v2, LIANA consensus, OmniPath ligrecextra; CCL signalling; secreted signaling; KEGG: hsa04060; stimulation
- CCR1 (C-C chemokine receptor type 1): listed by CellCall (via LIANA), NicheNet v1, NicheNet v2, Qiao 2014; predicted
- ACKR2 (Atypical chemokine receptor 2): listed by NicheNet v2
- CCR2 (C-C chemokine receptor type 2): listed by NicheNet v2
- CCR3 (C-C chemokine receptor type 3): listed by NicheNet v2
- CCR5 (C-C chemokine receptor type 5): listed by NicheNet v2